EC 3.2.1.20: alpha-glucosidase (BRENDA) (part 21 of 27)
Reaction: Hydrolysis of terminal, non-reducing (1->4)-linked alpha-D-glucose residues with release of D-glucose

Molecular weight (continued):
- 65000 Da (x * 65000, alpha-glucosidase II-2, SDS-PAGE); Vigna radiata [Yamasaki 1979]
- 66000 Da (1 * 66000, SDS-PAGE); Levilactobacillus brevis [De Cort 1994]
- 66000 Da (alpha-glucosidase, gel filtration); Bacillus licheniformis [Kelly 1986]
- 66515 Da (1 * 82000, SDS-PAGE, 1 * 74000, SDS-PAGE, deglycosylated enzyme, 1 * 66515, sequence analysis); Apis cerana japonica [Wongchawalit 2006]
- 68000 Da (2 * 43000 + 2 * 68000, alpha2beta2, SDS-PAGE); Entamoeba histolytica [Bravo-Torres 2003]
- 68000 Da (about, gel filtration); Apis mellifera [Nishimoto 2001]
- 69000 Da; Escherichia coli [Paul 2008]
- 69000 Da (4 * 69000, SDS-PAGE); Aplysia fasciata [Andreotti 2006]
- 70000 Da (alpha-glucoamylase I, gel filtration); Glycine max [Yamasaki 1985b]
- 70000 Da (x * 70000, SDS-PAGE); Thermomonospora curvata, Cyberlindnera fabianii [Janda 1997, Kato 2011]
- 70500 Da (x * 70500, SDS-PAGE); Sulfurisphaera tokodaii [Park 2013]
- 72000 Da (12 * 72000, SDS-PAGE); Sulfolobus acidocaldarius [Choi 2013]
- 72000 Da (6 * 72000, recombinant AglA, SDS-PAGE); Picrophilus torridus [Angelov 2006]
- 72000 Da (x * 72000, SDS-PAGE); Beta vulgaris [Suzuki 1985b]
- 73000 Da (12 * 73000, calculated from sequence); Sulfolobus acidocaldarius [Choi 2013]
- 73000 gel filtration; Apis florea [Chanchao 2007]
- 74000 Da (1 * 74000 + 1 * 55000, SDS-PAGE); Aspergillus nidulans [Kato 2002]
- 74000 Da (1 * 82000, SDS-PAGE, 1 * 74000, SDS-PAGE, deglycosylated enzyme, 1 * 66515, sequence analysis); Apis cerana japonica [Wongchawalit 2006]
- 75000 1 * 75000, SDS-PAGE; Apis florea [Chanchao 2007]
- 75000 Da (1 * 75000, alpha-glucosidase III, SDS-PAGE); Drosophila melanogaster [Tanimura 1979]
- 75600 Da (x * 75600, calculated from sequence); Sulfurisphaera tokodaii [Park 2013]
- 76000 Da (alpha-glucosidase III, gel filtration); Drosophila melanogaster [Tanimura 1979]
- 76000 Da (mature recombinant enzyme, gel filtration); Homo sapiens [Bijvoet 1998]
- 78900 Da (alpha-glucosidase I, low speed equilibrium sedimentation); Oryza sativa [Yamasaki 1980]
- 79000 Da (8 * 79000, SDS-PAGE); Oryctolagus cuniculus [Pereira 1989]
- 80000 Da (4 * or 5 * 80000, PAGE after treatment with 6 M guanidine hydrochloride); Saccharolobus solfataricus [Rolfsmeier 1995]
- 80000 Da (5 * or 4 * 80000, PAGE after treatment with 6 M guanidine hydrochloride); Saccharolobus solfataricus [Rolfsmeier 1995]
- 80000 Da (gel filtration); Panicum miliaceum [Yamasaki 2005]
- 80000 Da (non-denasturing PAGE); Ferroplasma acidiphilum [Golyshina 2006]
- 80000 Da (x * 80000); Saccharolobus solfataricus [Chang 2001]
- 80000 Da (x * 80000, alpha-glucoamylase Ib and IIb, SDS-PAGE); Sus scrofa [Suzuki 1985a]
- 80000-88000 Da (gel filtration); Fagopyrum esculentum [Kanaya 1976]
- 80500 Da (x * 80500, about, sequence calculation); Saccharolobus solfataricus [Rolfsmeier 1998]
- 82000 Da (alpha-glucosidase I, native PAGE); Apis cerana japonica [Wongchawalit 2006]
- 83000 Da (x * 83000, SDS-PAGE); Thermoascus aurantiacus [Carvalho 2010]
- 84000 Da (alpha-glucosidase II, gel filtration); Oryza sativa [Yamasaki 1985a]
- 86000 Da (1 * 86000, SDS-PAGE); Panicum miliaceum [Yamasaki 2005]
- 89000 Da (3 * 89000, SDS-PAGE); Caldanaerobacter subterraneus subsp. tengcongensis MB4 [Zhou 2009]
- 89000 Da (x * 89000, glucoamylase, SDS-PAGE); Aspergillus niger [Brizova 1992]
- 90000 Da (6 * 91070, alpha-glucosidase II, sequence calculation, 6 * 90000, alpha-glucosidase II, SDS-PAGE); Bacillus thermoamyloliquefaciens [Kashiwabara 2000]
- 91070 Da (6 * 91070, alpha-glucosidase II, sequence calculation, 6 * 90000, alpha-glucosidase II, SDS-PAGE); Bacillus thermoamyloliquefaciens [Kashiwabara 2000]
- 914000 Da (gel filtration); Sulfolobus acidocaldarius [Choi 2013]
- 92000 Da (alpha-glucosidase C, gel filtration); Homo sapiens [Martiniuk 1981]
- 92000 Da (gel filtration); Mortierella alliacea [Tanaka 2002]
- 92000 Da (wild-type enzyme, gel filtration); Hordeum vulgare [Naested 2006]
- 93000 Da (2 * 93000, alpha-glucosidase I, SDS-PAGE); Drosophila melanogaster [Tanimura 1979]
- 96000 Da (alpha-glucosidase III, gel filtration); Oryza sativa [Yamasaki 1985a]
- 96000 Da (x * 96000, SDS-PAGE); Zea mays, Brassica oleracea [Matsui 1981, Monroe 1999]
- 97000 Da (low speed equilibrium sedimentation); Mucor racemosus [Yamasaki 1977b]
- 98000 Da (1 * 98000 + 1 * 33000, recombinant enzyme, SDS-PAGE); Aspergillus niger [Ogawa 2006]

pH optimum:
- 2; Ferroplasma acidiphilum [Golyshina 2006]
- 2.4-3.5 (hydrolysis of sucrose); Ferroplasma acidiphilum [Ferrer 2005]
- 2.5-3; Ferroplasma acidiphilum [Golyshina 2006]
- 3 (assay at); Ferroplasma acidiphilum [Ferrer 2005]
- 3-5; Oryza sativa, Talaromyces purpureogenus [Yamasaki 1987, Yamasaki 1976b]
- 3.5; Amylomyces rouxii [Flores-Carreon 1972]
- 3.5 (hydrolysis of maltose); Penicillium oxalicum [Yamasaki 1977d]
- 3.5 (recombinant His-tagged enzyme); Apis cerana indica [Kaewmuangmoon 2013]
- 3.5-4; Paecilomyces variotii, Ferroplasma acidiphilum [O'Mahony 1987, Golyshina 2006]
- 3.5-4.5 (hydrolysis of maltose, recombinant enzyme); Hordeum vulgare [Muslin 2000]
- 3.6 (hydrolysis of maltose and soluble starch); Zea mays, Zea indurata [Matsui 1981, Chiba 1975]
- 3.7-4 (alpha-glucosidase II); Oryza sativa [Takahashi 1971]
- 3.8 (acid alpha-glucosidase assay at); Homo sapiens [Zhang 2006]
- 4; Oryza sativa, Aureobasidium pullulans, Sulfurisphaera tokodaii [Yamasaki 1980, Saha 1993, Park 2013]
- 4 (alpha-glucosidase II); Oryza sativa [Yamasaki 1985a]
- 4 (assay at); Mus musculus [Mosen 2006]
- 4 (assay at, impact on enzyme activity with inhibitor acarbose); Caenorhabditis elegans [Sikora 2010]
- 4 (hydrolysis of glycogen or maltose, recombinant enzyme); Homo sapiens [Fuller 1995]
- 4 (hydrolysis of maltose and p-nitrophenyl-alpha-glucopyranoside); Tetrahymena pyriformis [Banno 1985]
- 4 (wild-type enzyme); Aspergillus niger [Ma 2017]
- 4-4.3 (alpha-glucosidase I); Oryza sativa [Takahashi 1971]
- 4-4.5 (alpha-glucosidase I); Oryza sativa [Yamasaki 1985a]
- 4-4.5 (hydrolysis of glycogen); Homo sapiens [Bijvoet 1998]
- 4-4.5 (hydrolysis of maltose); Hordeum vulgare [Frandsen 2000]
- 4-5.5 (4-methylumbelliferyl-alpha-glucoside); Homo sapiens [Fuller 1995]
- 4-6; Mucor racemosus [Yamasaki 1977b]
- 4.2 (assay at); Saccharomyces cerevisiae [Xu 2007]
- 4.3; Aspergillus niger [Kita 1991]
- 4.5; Lipomyces starkeyi, Aspergillus fumigatus, Sus scrofa, Saccharolobus solfataricus, Hordeum vulgare, Schizosaccharomyces pombe, Aspergillus niger, Thermoascus aurantiacus [Kelly 1985, Rudick M.J.; Elbein 1974, Matsui 1983, Rolfsmeier 1995, Frandsen 2000, Chang 2001, Okuyama 2005, Chen 2010, Carvalho 2010, Carvalho 2006]
- 4.5 (acid alpha-glucosidase I); Oncorhynchus mykiss [Mehrani 1993]
- 4.5 (alpha-glucosidase 1); Pisum sativum [Beers 1990]
- 4.5 (assay at); Saccharolobus solfataricus, Hordeum vulgare [Ernst 2006, Naested 2006]
- 4.5 (hydrolysis of maltose); Homo sapiens [Chadalavada 1997]
- 4.5 (isozyme 1); Trichomonas vaginalis [Ter Kuile 2000]
- 4.5 (wild-type and recombinant enzyme); Aspergillus niger [Ogawa 2006]
- 4.5-5; Panicum miliaceum [Yamasaki 2005]
- 4.5-5 (hydrolysis of 4-methylumbelliferyl alpha-glucoside); Homo sapiens [Bijvoet 1998]
- 4.5-5 (hydrolysis of maltose); Rattus norvegicus [Muto 1990]
- 4.6; Mucor javanicus, Homo sapiens [Yamasaki 1973a, Minamiura 1982]
- 4.6-5; Saccharomyces logos [Chiba 1973]
- 4.7 (mutant N694F); Aspergillus niger [Ma 2017]
- 4.8; Malbranchea cinnamomea [Gupta 1993]
- 4.8 (mutant N694L); Aspergillus niger [Ma 2017]
- 5; Aspergillus awamori, Beta vulgaris, Allium fistulosum, Lactobacillus acidophilus, Vigna radiata, Aspergillus niger, Lentinula edodes, Fagopyrum esculentum, Bos taurus, Dysdercus peruvianus, Purpureocillium lilacinum, Saccharolobus solfataricus, Apis cerana japonica, Picrophilus torridus, Homo sapiens, Dermatophagoides farinae, Tyroborus lini, Tyrophagus putrescentiae, Aleuroglyphus ovatus, Acarus siro, Chortoglyphus arcuatus, Carpoglyphus lactis, Caloglyphus redickorzevi, Lepidoglyphus destructor, Cyberlindnera fabianii, Pyrococcus furiosus, Sulfolobus acidocaldarius, Pyrobaculum arsenaticum [Yamasaki 1977a, Suzuki 1985b, Suzuki 1984, Li 1983, Yamasaki 1979, Rudick 1979, Yamasaki 1978, Takahashi 1968, Bruni 1970, Silva 1995, Kobayashi 2003, Martino 2001, Wongchawalit 2006, Angelov 2006, Motabar 2009, Erban 2009, Kato 2011, Brown 1990, Choi 2013, Jung 2016, Wang 2017a]
- 5 (acid alpha-glucosidase II); Oncorhynchus mykiss [Mehrani 1993]
- 5 (alpha-glucosidase I); Apis cerana japonica [Wongchawalit 2006]
- 5 (alpha-glucosidase II with sucrose as substrate); Drosophila melanogaster [Tanimura 1979]
- 5 (assay at); Aspergillus niger [Zhao 2017]
- 5 (formation of ethyl-alpha-D-glucose); Mortierella alliacea [Tanaka 2002]
- 5-5.5; Thermoanaerobacter thermohydrosulfuricus, Pyrococcus woesei [Saha 1991, Chang 2001]
- 5-6; Parageobacillus thermoglucosidasius, Pyrococcus furiosus [Suzuki 1976, Constantino 1990]
- 5-6 (optimum transglycosylation activity); Thermoplasma acidophilum [Park 2014]
- 5-6 (substrate maltose); Mortierella alliacea [Tanaka 2002]
- 5.1; Vitis vinifera [Peruffo 1978]
- 5.3 (alpha-glucosidase); Bacillus amyloliquefaciens [Fogarty 1985]
- 5.5; Bacillus sp. (in: Bacteria), Pyrococcus furiosus, Apis mellifera, Phaffia rhodozyma, Caldanaerobacter subterraneus subsp. tengcongensis MB4 [Nakao 1994, Constantino 1990, Nishimoto 2001, Marin 2006, Zhou 2009]
- 5.5 (assay at); Entamoeba histolytica, Aspergillus nidulans, Pyrococcus furiosus, Saccharolobus solfataricus, Caldanaerobacter subterraneus subsp. tengcongensis [Bravo-Torres 2003, Kato 2002, Chang 2001, Giuliano 2004, Zhou 2010]
- 5.5 (extracellular enzyme and cell-wall bound enzyme); Saccharomycopsis fibuligera [Reiser 1995]
- 5.5 (isozyme 2); Trichomonas vaginalis [Ter Kuile 2000]
- 5.5 (p-nitrophenyl-alpha-D-glucoside, alpha-glucosidase II); Drosophila melanogaster [Tanimura 1979]
- 5.5 (recombinant enzyme, substrate glycogen); Saccharolobus solfataricus [Rolfsmeier 1998]
- 5.5 (substrate: 4-nitrophenyl alpha-D-glucopyranoside); Thermoplasma acidophilum [Seo 2011]
- 5.5-6; [Bacillus] caldovelox [Giblin 1987]
- 5.6 (assay at); Bifidobacterium adolescentis [Harinantenaina 2008]
- 5.6 (hydrolysis of maltotriitol and potato starch); Homo sapiens [Minamiura 1982]
- 5.8; Aplysia fasciata [Andreotti 2006]
- 6; Bacillus licheniformis, Amylomyces rouxii, Levilactobacillus brevis, Aspergillus niveus, Quesada gigas, Thermoascus aurantiacus, Haloquadratum walsbyi [Thirunavukkarasu 1984, Flores-Carreon 1972, De Cort 1994, da Silva 2009, Fonseca 2010, De Oliveira 2016, Cuebas-Irizarry 2017]
- 6 (alpha-glucosidase I and III with sucrose as substrate); Drosophila melanogaster [Tanimura 1979]
- 6 (alpha-glucosidase activity and maltase activity); Bacillus licheniformis [Kelly 1986]
- 6 (assay at); Rattus norvegicus [Tanabe 2007, Tadera 2006]
- 6 (glucoamylase); Equus caballus [Giudicelli 1980]
- 6-6.5; Rattus norvegicus, Rhizobium sp. [Lavrenova 1994, Berthelot 1999]
- 6-6.5 (formation of L-ascorbic acid alpha-glucoside); Rattus norvegicus [Muto 1990]
- 6-7; Sus scrofa [Sorensen 1982]
- 6-7 (hydrolysis of isomaltose); Rana japonica [Takesue 1996]
- 6-7 (hydrolysis of maltose and soluble starch); Sus scrofa [Hibi 1976]

References:
[Yamasaki 1977a] Yamasaki, Y.; Suzuki, Y.; Ozawa, J. Three forms of alpha-glucosidase and a glucoamylase from Aspergillus awamori (1977), Agric. Biol. Chem., 41, 2149-2161.
[Takesue 1996] Takesue, Y.; Takesue, S. Purification and characterization of alpha-glucosidase complex from the intestine of the frog, Rana japonica (1996), Biochim. Biophys. Acta, 1296, 152-158.
[Muto 1990] Muto, N.; Nakamura, T.; Yamamoto, I. Enzymatic formation of a nonreducing L-ascorbic acid alpha-glucoside: purification and properties of alpha-glucosidases catalyzing site-specific transglucosylation from rat small intestine (1990), J. Biochem., 107, 222-227.
[Pereira 1989] Pereira, B.; Sivakami, S. Neutral maltase/glucoamylase from rabbit renal cortex (1989), Biochem. J., 261, 43-47.
[Yamasaki 1987] Yamasaki, Y.; Konno, H. Purification and properties of wall-bound alpha-glucosidase from suspension-cultured rice cells (1987), Agric. Biol. Chem., 51, 3239-3244.
[Giblin 1987] Giblin, M.; Kelly, C.T.; Fogarty, W.M. Thermostable alpha-glucosidase produced by Bacillus caldovelox DSM411 (1987), Can. J. Microbiol., 33, 614-618.
[O'Mahony 1987] O'Mahony, M.R.; Kelly, C.T.; Fogarty, W.M. Purification and characterization of the extracellular maltase of Paecilomyces varioti CMI 16196 (1987), Biotechnol. Lett., 9, 317-322.
[Kelly 1986] Kelly, C.T.; Giblin, M.; Fogarty, W.M. Resolution, purification, characterization of two extracellular glucohydrolases, alpha-glucosidase and maltase, of Bacillus licheniformis (1986), Can. J. Microbiol., 32, 342-347.
[Kelly 1985] Kelly, C.T.; Moriarty, M.E.; Fogarty, W.M. Thermostable extracellular alpha-amylase and alpha-glucosidase of Lipomyces starkeyi (1985), Appl. Microbiol. Biotechnol., 22, 352-358.
[Fogarty 1985] Fogarty, W.M.; Kelly, C.T.; Kadam, S.K. Separation and characterization of an alpha-glucosidase and maltase from Bacillus amyloliquefaciens (1985), Can. J. Microbiol., 31, 670-674.
[Yamasaki 1985a] Yamasaki, Y.; Konno, H. Three forms of alpha-glucosidase from suspension-cultured rice cells (1985), Agric. Biol. Chem., 49, 3383-3390.
[Suzuki 1985a] Suzuki, Y.; Uchida, K. Multiple forms of alpha-glucosidase from pig duodenum (1985), Agric. Biol. Chem., 49, 1573-1581.
[Suzuki 1985b] Suzuki, Y.; Uchida, K. An alpha-glucosidase from endosperm of germinating edible beet seeds (1985), Agric. Biol. Chem., 49, 863-865.
[Yamasaki 1985b] Yamasaki, Y.; Konno, H. Two forms of alpha-glucosidase from soybean callus (1985), Agric. Biol. Chem., 49, 849-850.
[Banno 1985] Banno, Y.; Nozawa, Y. Purification and characterization of lysosomal alpha-glucosidase secreted by eukaryote Tetrahymena (1985), J. Biochem., 97, 409-418.
[Thirunavukkarasu 1984] Thirunavukkarasu, M.; Priest, F.G. Purification and characterization of an extracellular and a cellular alpha-glucosidase from Bacillus licheniformis (1984), J. Gen. Microbiol., 130, 3135-3141.
[Suzuki 1984] Suzuki, Y.; Uchida, K. Three forms of alpha-glucosidase from welsh onion (Allium fistulosum L.) (1984), Agric. Biol. Chem., 48, 1343-1345.
[Brizova 1992] Brizova, K.; Kralova, B.; Demnerova, K. Isolation and characterization of alpha-glucosidase from Aspergillus niger (1992), J. Chromatogr., 593, 125-131.
[Li 1983] Li, K.B.; Chan, K.Y. Production and properties of alpha-glucosidase from Lactobacillus acidophilus (1983), Appl. Environ. Microbiol., 46, 1380-1387.
[Matsui 1981] Matsui, H.; Yazawa, I.; Chiba, S. Purification and substrate specificity of sweet corn alpha-glucosidase (1981), Agric. Biol. Chem., 45, 887-894.
[Yamasaki 1980] Yamasaki, Y.; Suzuki, Y. Two forms of alpha-glucosidase from rice seeds at the milky stage (1980), Agric. Biol. Chem., 44, 707-715.
[Yamasaki 1979] Yamasaki, Y.; Suzuki, Y. Purification and properties of three forms of alpha-glucosidase from germinated green gram (Phaseolus vidissimus Ten.) (1979), Agric. Biol. Chem., 43, 481-489.
[Rudick 1979] Rudick, M.J.; Fitzgerald, Z.E.; Rudick, V.L. Intra- and extracellular forms of alpha-glucosidase from Aspergillus niger (1979), Arch. Biochem. Biophys., 193, 509-520.
[Tanimura 1979] Tanimura, T.; Kitamura, K.; Fukuda, T.; Kikuchi, T. Purification and partial characterization of three forms of alpha-glucosidase from the fruit fly Drosophila melanogaster (1979), J. Biochem., 85, 123-130.
[Peruffo 1978] Peruffo, A.D.B.; Renosto, F.; Pallavicini, C. alpha-Glucosidase from grape berries: partial purification and characterization (1978), Planta, 142, 195-201.
[Yamasaki 1978] Yamasaki, Y.; Suzuki, Y. Purification and properties of alpha-glucosidase and glucoamylase from Lentinus edodes (Berk.) Sing. (1978), Agric. Biol. Chem., 42, 971-980.
[Yamasaki 1977b] Yamasaki, Y.; Suzuki, Y.; Ozawa, J. Purification and properties of alpha-glucosidase from Mucor racemosus (1977), Agric. Biol. Chem., 41, 1553-1558.
[Yamasaki 1977d] Yamasaki, Y.; Suzuki, Y.; Ozawa, J. Purification and properties of alpha-glucosidase from Penicillium oxalicum (1977), Agric. Biol. Chem., 41, 1451-1458.
[Kanaya 1976] Kanaya, K.I.; Chiba, S.; Shimomura, T.; Nishi, K. Improved method for purification of buckwheat alpha-glucosidase and some kinetic properties (1976), Agric. Biol. Chem., 40, 1929-1936.
[Yamasaki 1973a] Yamasaki, Y.; Miyake, T.; Suzuki, Y. Purification and crystallization of alpha-glucosidase from Mucor javanicus (1973), Agric. Biol. Chem., 37, 131-137.
[Suzuki 1976] Suzuki, Y.; Yuki, T.; Kishigami, T.; Abe, S. Purification and properties of extracellular alpha-glucosidase of a thermophile, Bacillus thermoglucosidius KP 1006 (1976), Biochim. Biophys. Acta, 445, 386-397.
[Yamasaki 1976b] Yamasaki, Y.; Suzuki, Y.; Ozawa, J. Purification and properties of alpha-glucosidase from Penicillium purpurogenum (1976), Agric. Biol. Chem., 40, 669-676.
[Chiba 1975] Chiba, S.; Shimomura, T. Purification and some properties of flint corn alpha-glucosidase (1975), Agric. Biol. Chem., 39, 1033-1040.
[Rudick M.J.; Elbein 1974] Rudick M.J.; Elbein, A.D. Glycoprotein enzymes secreted by Aspergillus fumigatus. Purification and properties of alpha-glucosidase (1974), Arch. Biochem. Biophys., 161, 281-290.
[Chiba 1973] Chiba, S.; Saeki, T.; Shimomura, T. Purification and some properties of Saccharomyces logos alpha-glucosidase (1973), Agric. Biol. Chem., 37, 1823-1829.
[Flores-Carreon 1972] Flores-Carreon, A.; Ruiz-Herrera, J. Purification and characterization of alpha-glucosidase from Mucor rouxii (1972), Biochim. Biophys. Acta, 258, 496-505.
[Takahashi 1971] Takahashi, N.; Shimomura, T.; Chiba, S. Studies on alpha-glucosidase in rice. Part I. Isolation and some properties of alpha-glucosidase I and alpha-glucosidase II (1971), Agric. Biol. Chem., 35, 2015-2024.
[Takahashi 1968] Takahashi, M.; Shimomura, T. Biochemical studies on alpha-glucosidase from buckwheat (Fagopyrum esculentum Mönch). Part II. Purification of buckwheat alpha-glucosidase and some properties on maltose and soluble starch (1968), Agric. Biol. Chem., 32, 929-939.
[Matsui 1983] Matsui, H.; Chiba, S. Purification and some properties of pig liver acid alpha-glucosidase (1983), Agric. Biol. Chem., 47, 707-713.
[Sorensen 1982] Sorensen, S.H.; Noren, O.; Sjoestroem, H.; Danielsen, E.M. Amphiphilic pig intestinal microvillus maltase/glucoamylase. Structure and specificity (1982), Eur. J. Biochem., 126, 559-568.
[Minamiura 1982] Minamiura, N.; Matoba, K.; Nishinaka, H.; Yamamoto, T. Identity of alpha-glucosidase of human kidney with urine F-1 alpha-glucosidase (1982), J. Biochem., 91, 809-816.
[Martiniuk 1981] Martiniuk, F.; Hirschhorn, R. Characterization of neutral isozymes of human alpha-glucosidase: differences in substrate specificity, molecular weight and electrophoretic mobility (1981), Biochim. Biophys. Acta, 658, 248-261.
[Giudicelli 1980] Giudicelli, J.; Emiliozzi, R.; Vannier, C.; de Burlet, G.; Sudaka, P. Purification by affinity chromatography and characterization of a neutral alpha-glucosidase from horse kidney (1980), Biochim. Biophys. Acta, 612, 85-96.
[Hibi 1976] Hibi, N.; Chiba, S.; Shimomura, T. Purification and some properties of a neutral alpha-glucosidase from pig serum (1976), Agric. Biol. Chem., 40, 1805-1812.
[Bruni 1970] Bruni, C.B.; Sica, V.; Auricchio, F.; Covelli, I. Further kinetic and structural characterization of the lysosomal alpha-D-glucoside glucohydrolase from cattle liver (1970), Biochim. Biophys. Acta, 212, 470-477.
[Lavrenova 1994] Lavrenova, T.P.; Presnova, V.N. Rat liver neutral alpha-glucosidase: isolation and characterization (1994), Biochem. Mol. Biol. Int., 32, 671-679.
[Chadalavada 1997] Chadalavada, D.M.; Sivakami, S. Purification and biochemical characterisation of human placental acid alpha-glucosidase (1997), Biochem. Mol. Biol. Int., 42, 1051-1061.
[Fuller 1995] Fuller, M.; van der Ploeg, A.; Reuser, A.J.J.; Anson, D.S.; Hopwood, J.J. Isolation and characterisation of a recombinant, precursor form of lysosomal acid alpha-glucosidase (1995), Eur. J. Biochem., 234, 903-909.
[Reiser 1995] Reiser, V.; Gasperik, J. Purification and characterization of the cell-wall-associated and extracellular alpha-glucosidase from Saccharomyces fibuligera (1995), Biochem. J., 308, 753-760.
[Rolfsmeier 1995] Rolfsmeier, M.; Blum, P. Purification and characterization of a maltase from the extremely thermophilic crenarchaeote Sulfolobus solfataricus (1995), J. Bacteriol., 177, 482-485.
[Berthelot 1999] Berthelot, K.; Delmotte, F.M. Purification and characterization of an alpha-glucosidase from Rhizobium sp. (Robinia pseudoacacia L.) strain USDA 4280 (1999), Appl. Environ. Microbiol., 65, 2907-2911.
[Monroe 1999] Monroe, J.D.; Gough, C.M.; Chandler, L.E.; Loch, C.M.; Ferrante, J.E.; Wright, P.W. Structure, properties, and tissue localization of apoplastic alpha-glucosidase in crucifers (1999), Plant Physiol., 119, 385-397.
[Frandsen 2000] Frandsen, T.P.; Lok, F.; Mirgorodskaya, E.; Roepstorff, P.; Svensson, B. Purification, enzymatic characterization, and nucleotide sequence of a high-isoelectric-point alpha-glucosidase from barley malt (2000), Plant Physiol., 123, 275-286.
[Beers 1990] Beers, E.P.; Duke, S.H.; Henson, C.A. Partial characterization and subcellular localization of three alpha-glucosidase isoforms in pea (Pisum sativum L.) seedlings (1990), Plant Physiol., 94, 738-744.
[Kita 1991] Kita, A.; Matsui, H.; Somoto, A.; Kimura, A.; Takata, M.; Chiba, S. Substrate specificity and subsite affinities of crystalline alpha-glucosidase from Aspergillus niger (1991), Agric. Biol. Chem., 55, 2327-2335.
[Silva 1995] Silva, C.P.; Terra, W.R. An alpha-glucosidase from perimicrovillar membranes of Dysdercus peruvianus (hemiptera: pyrrhocoridae) midgut cells. Purification and properties (1995), Insect Biochem. Mol. Biol., 25, 487-494.
[Mehrani 1993] Mehrani, H.; Storey, K.B. Characterization of alpha-glucosidases from rainbow trout liver (1993), Arch. Biochem. Biophys., 306, 188-194.
[Bijvoet 1998] Bijvoet, A.G.A.; Kroos, M.A.; Pieper, F.R.; van der Vliet, M.; de Boer, H.; van der Ploeg, A.T.; Verbeet, M.P.; Reuser, A.J.J. Recombinant human acid alpha-glucosidase: high level production in mouse milk, biochemical characteristics, correction of enzyme deficiency in GSDII KO mice (1998), Hum. Mol. Genet., 7, 1815-1824.
[Muslin 2000] Muslin, E.H.; Kanikula, A.M.; Clark, S.E.; Henson, C.A. Overexpression, purification, and characterization of a barley alpha-glucosidase secreted by Pichia pastoris (2000), Protein Expr. Purif., 18, 20-26.
[Nakao 1994] Nakao, M.; Nakayama, T.; Harada, M.; Kakudo, A.; Ikemoto, H.; Kobayashi, S.; Shibano, Y. Purification and characterization of a Bacillus sp. SAM1606 thermostable alpha-glucosidase with transglucosylation activity (1994), Appl. Microbiol. Biotechnol., 41, 337-343.
[Saha 1991] Saha, B.C.; Zeikus, J.G. Characterization of thermostable alpha-glucosidase from Clostridium thermosulfuricum 39E (1991), Appl. Microbiol. Biotechnol., 35, 568-571.
[Saha 1993] Saha, B.C.; Bothast, R.J. Production and characteristics of an intracellular alpha-glucosidase from a color variant strain of Aureobasidium pullulans (1993), Curr. Microbiol., 27, 73-77.
[De Cort 1994] De Cort, S.; Shantha Kumara, H.M.C.; Verachtert, H. Localization and characterization of alpha-glucosidase activity in Lactobacillus brevis (1994), Appl. Environ. Microbiol., 60, 3074-3078.
[Constantino 1990] Constantino, H.R.; Brown, S.H.; Kelly, R.M. Purification and characterization of an alpha-glucosidase from a hyperthermophilic archaebacterium, Pyrococcus furiosus, exhibiting a temperature optimum of 105 to 115¦C (1990), J. Bacteriol., 172, 3654-3660.
[Gupta 1993] Gupta, A.K.; Gautam, S.P. Purification and properties of an extracellular alpha-glucosidase from the thermophilic fungus Malbranchea sulfurea (1993), J. Gen. Microbiol., 139, 963-967.
[Janda 1997] Janda, L.; Pavelka, T.; Tichy, P.; Spizek, J.; Petricek, M. Production and properties of alpha-glucosidase from the thermotolerant bacterium Thermomonospora curvata (1997), J. Appl. Microbiol., 83, 470-476.
[Bravo-Torres 2003] Bravo-Torres, J.C.; Calvo-Mendez, C.; Flores-Carreon, A.; Lopez-Romero, E. Purification and biochemical characterization of a soluble alpha-glucosidase from the parasite Entamoeba histolytica (2003), Antonie van Leeuwenhoek, 84, 169-178.
[Kato 2002] Kato, N.; Suyama, S.; Shirokane, M.; Kato, M.; Kobayashi, T.; Tsukagoshi, N. Novel alpha-glucosidase from Aspergillus nidulans with strong transglycosylation activity (2002), Appl. Environ. Microbiol., 68, 1250-1256.
[Kashiwabara 2000] Kashiwabara, S.I.; Azuma, S.; Tsuduki, M.; Suzuki, Y. The primary structure of the subunit in Bacillus thermoamyloliquefaciens KP1071 molecular weight 540,000 homohexameric alpha-glucosidase II belonging to the glycosyl hydrolase family 31 (2000), Biosci. Biotechnol. Biochem., 64, 1379-1393.
[Nishimoto 2001] Nishimoto, M.; Kubota, M.; Tsuji, M.; Mori, H.; Kimura, A.; Matsui, H.; Chiba, S. Purification and substrate specificity of honeybee, Apis mellifera L., alpha-glucosidase III (2001), Biosci. Biotechnol. Biochem., 65, 1610-1616.
[Tanaka 2002] Tanaka, Y.; Aki, T.; Hidaka, Y.; Furuya, Y.; Kawamoto, S.; Shigeta, S.; Ono, K.; Suzuki, O. Purification and characterization of a novel fungal alpha-glucosidase from Mortierella alliacea with high starch-hydrolytic activity (2002), Biosci. Biotechnol. Biochem., 66, 2415-2423.
[Kobayashi 2003] Kobayashi, I.; Tokuda, M.; Hashimoto, H.; Konda, T.; Nakano, H.; Kitahata, S. Purification and characterization of a new type of alpha-glucosidase from Paecilomyces lilacinus that has transglucosylation activity to produce alpha-1,3- and alpha-1,2-linked oligosaccharides (2003), Biosci. Biotechnol. Biochem., 67, 29-35.
[Ter Kuile 2000] Ter Kuile, B.H.; Hrdy, I.; Sanchez, L.B.; Muller, M. Purification and specificity of two alpha-glucosidase isoforms of the parasitic protist Trichomonas vaginalis (2000), J. Eukaryot. Microbiol., 47, 440-442.
[Martino 2001] Martino, A.; Schiraldi, C.; Fusco, S.; Di Lernia, I.; Costabile, T.; Pellicano, T.; Marotta, M.; Generoso, M.; van der Oost, J.; Sensen, C.W.; Charlebois, R.L.; Moracci, M.; Rossi, M.; De Rosa, M. Properties of the recombinant alpha-glucosidase from Sulfolobus solfataricus in relation to starch processing (2001), J. Mol. Catal. B, 11, 787-794.
[Chang 2001] Chang, S.T.; Parker, K.N.; Bauer, M.W.; Kelly, R.M. alpha-Glucosidase from Pyrococcus furiosus (2001), Methods Enzymol., 330, 260-269.
[Okuyama 2005] Okuyama, M.; Tanimoto, Y.; Ito, T.; Anzai, A.; Mori, H.; Kimura, A.; Matsui, H.; Chiba, S. Purification and characterization of the hyper-glycosylated extracellular alpha-glucosidase from Schizosaccharomyces pombe (2005), Enzyme Microb. Technol., 37, 472-480.
[Ogawa 2006] Ogawa, M.; Nishio, T.; Minoura, K.; Uozumi, T.; Wada, M.; Hashimoto, N.; Kawachi, R.; Oku, T. Recombinant alpha-glucosidase from Aspergillus niger. Overexpression by Emericella nidulans, purification and characterization (2006), J. Appl. Glycosci., 53, 13-16.
[Andreotti 2006] Andreotti, G.; Giordano, A.; Tramice, A.; Mollo, E.; Trincone, A. Hydrolyses and transglycosylations performed by purified alpha-D-glucosidase of the marine mollusc Aplysia fasciata (2006), J. Biotechnol., 122, 274-284.
[Ernst 2006] Ernst, H.A.; Lo Leggio, L.; Willemoes, M.; Leonard, G.; Blum, P.; Larsen, S. Structure of the Sulfolobus solfataricus alpha-glucosidase: implications for domain conservation and substrate recognition in GH31 (2006), J. Mol. Biol., 358, 1106-1124.
[Yamasaki 2005] Yamasaki, Y.; Fujimoto, M.; Kariya, J.; Konno, H. Purification and characterization of an alpha-glucosidase from germinating millet seeds (2005), Phytochemistry, 66, 851-857.
[Naested 2006] Naested, H.; Kramhoft, B.; Lok, F.; Bojsen, K.; Yu, S.; Svensson, B. Production of enzymatically active recombinant full-length barley high pI alpha-glucosidase of glycoside family 31 by high cell-density fermentation of Pichia pastoris and affinity purification (2006), Protein Expr. Purif., 46, 56-63.
[Marin 2006] Marin, D.; Linde, D.; Lobato, M.F. Purification and biochemical characterization of an alpha-glucosidase from Xanthophyllomyces dendrorhous (2006), Yeast, 23, 117-125.
[Giuliano 2004] Giuliano, M.; Schiraldi, C.; Marotta, M.R.; Hugenholtz, J.; De Rosa, M. Expression of Sulfolobus solfataricus alpha-glucosidase in Lactococcus lactis (2004), Appl. Microbiol. Biotechnol., 64, 829-832.
[Tanabe 2007] Tanabe, G.; Yoshikai, K.; Hatanaka, T.; Yamamoto, M.; Shao, Y.; Minematsu, T.; Muraoka, O.; Wang, T.; Matsuda, H.; Yoshikawa, M. Biological evaluation of de-O-sulfonated analogs of salacinol, the role of sulfate anion in the side chain on the alpha-glucosidase inhibitory activity (2007), Bioorg. Med. Chem., 15, 3926-3937.
[Xu 2007] Xu, H.W.; Dai, G.F.; Liu, G.Z.; Wang, J.F.; Liu, H.M. Synthesis of andrographolide derivatives: a new family of alpha-glucosidase inhibitors (2007), Bioorg. Med. Chem., 15, 4247-4255.
[Wongchawalit 2006] Wongchawalit, J.; Yamamoto, T.; Nakai, H.; Kim, Y.M.; Sato, N.; Nishimoto, M.; Okuyama, M.; Mori, H.; Saji, O.; Chanchao, C.; Wongsiri, S.; Surarit, R.; Svasti, J.; Chiba, S.; Kimura, A. Purification and characterization of alpha-glucosidase I from Japanese honeybee (Apis cerana japonica) and molecular cloning of its cDNA (2006), Biosci. Biotechnol. Biochem., 70, 2889-2898.
[Zhang 2006] Zhang, H.; Kallwass, H.; Young, S.P.; Carr, C.; Dai, J.; Kishnani, P.S.; Millington, D.S.; Keutzer, J.; Chen, Y.T.; Bali, D. Comparison of maltose and acarbose as inhibitors of maltase-glucoamylase activity in assaying acid alpha-glucosidase activity in dried blood spots for the diagnosis of infantile Pompe disease (2006), Genet. Med., 8, 302-306.
[Chanchao 2007] Chanchao, C.; Padoongsupalai, R.; Sangvanich, P. Expression and characterization of alpha-glucosidase III in the dwarf honeybee, Apis florea (Hymenoptera: Apoidea: Apidae) (2007), Insect Sci., 14, 283-293.
[Rolfsmeier 1998] Rolfsmeier, M.; Haseltine, C.; Bini, E.; Clark, A.; Blum, P. Molecular characterization of the alpha-glucosidase gene (malA) from the hyperthermophilic archaeon Sulfolobus solfataricus (1998), J. Bacteriol., 180, 1287-1295.
[Angelov 2006] Angelov, A.; Putyrski, M.; Liebl, W. Molecular and biochemical characterization of alpha-glucosidase and alpha-mannosidase and their clustered genes from the thermoacidophilic archaeon Picrophilus torridus (2006), J. Bacteriol., 188, 7123-7131.
[Mosen 2006] Mosen, H.; Salehi, A.; Henningsson, R.; Lundquist, I. Nitric oxide inhibits, and carbon monoxide activates, islet acid alpha-glucoside hydrolase activities in parallel with glucose-stimulated insulin secretion (2006), J. Endocrinol., 190, 681-693.
[Harinantenaina 2008] Harinantenaina, L.; Matsunami, K.; Otsuka, H.; Kawahata, M.; Yamaguchi, K.; Asakawa, Y. Secondary metabolites of Cinnamosma madagascariensis and their alpha-glucosidase inhibitory properties (2008), J. Nat. Prod., 71, 123-126.
[Tadera 2006] Tadera, K.; Minami, Y.; Takamatsu, K.; Matsuoka, T. Inhibition of alpha-glucosidase and alpha-amylase by flavonoids (2006), J. Nutr. Sci. Vitaminol., 52, 149-153.
[Paul 2008] Paul, S.; Chaudhuri, T. K. Chaperone mediated solubilization of 69-kDa recombinant maltodextrin glucosidase in Escherichia coli (2008), J. Appl. Microbiol., 104, 35-41.
[Motabar 2009] Motabar, O.; Shi, Z.D.; Goldin, E.; Liu, K.; Southall, N.; Sidransky, E.; Austin, C.P.; Griffiths, G.L.; Zheng, W. A new resorufin-based alpha-glucosidase assay for high-throughput screening (2009), Anal. Biochem., 390, 79-84.
[da Silva 2009] da Silva, T.M.; Michelin, M.; Damasio, A.R.; Maller, A.; Almeida, F.B.; Ruller, R.; Ward, R.J.; Rosa, J.C.; Jorge, J.A.; Terenzi, H.F.; Polizeli, M.d.e..L. Purification and biochemical characterization of a novel alpha-glucosidase from Aspergillus niveus (2009), Antonie van Leeuwenhoek, 96, 569-578.
[Erban 2009] Erban, T.; Erbanova, M.; Nesvorna, M.; Hubert, J. The importance of starch and sucrose digestion in nutritive biology of synanthropic acaridid mites: alpha-amylases and alpha-glucosidases are suitable targets for inhibitor-based strategies of mite control (2009), Arch. Insect Biochem. Physiol., 71, 139-158.
[Fonseca 2010] Fonseca, F.V.; Silva, J.R.; Samuels, R.I.; DaMatta, R.A.; Terra, W.R.; Silva, C.P. Purification and partial characterization of a midgut membrane-bound alpha-glucosidase from Quesada gigas (Hemiptera: Cicadidae) (2010), Comp. Biochem. Physiol. B, 155, 20-25.
[Chen 2010] Chen, D.L.; Tong, X.; Chen, S.W.; Chen, S.; Wu, D.; Fang, S.G.; Wu, J.; Chen, J. Heterologous expression and biochemical characterization of alpha-glucosidase from Aspergillus niger by Pichia pastroris (2010), J. Agric. Food Chem., 58, 4819-4824.
[Zhou 2009] Zhou, C.; Xue, Y.; Zhang, Y.; Zeng, Y.; Ma, Y. Recombinant expression and characterization of Thermoanaerobacter tengcongensis thermostable alpha-glucosidase with regioselectivity for high yield isomaltooligosaccharides synthesis (2009), J. Microbiol. Biotechnol., 19, 1547-1556.
[Sikora 2010] Sikora, J.; Urinovská, J.; Majer, F.; Poupetová, H.; Hlavatá, J.; Kostrouchová, M.; Ledvinová, J.; Hrebícek, M. Bioinformatic and biochemical studies point to AAGR-1 as the ortholog of human acid alpha-glucosidase in Caenorhabditis elegans (2010), Mol. Cell. Biochem., 341, 51-63.
[Kato 2011] Kato, M.; Kitajima, T.; Iefuji, H. Isolation and characterization of glucoamylase from a wastewater treatment yeast Hansenula fabianii J640, and construction of expression vector (2011), Appl. Microbiol. Biotechnol., 90, 981-987.
[Zhou 2010] Zhou, C.; Xue, Y.; Ma, Y. Enhancing the thermostability of alpha-glucosidase from Thermoanaerobacter tengcongensis MB4 by single proline substitution (2010), J. Biosci. Bioeng., 110, 12-17.
[Carvalho 2010] Carvalho, A.F.; Boscolo, M.; da Silva, R.; Ferreira, H.; Gomes, E. Purification and characterization of the alpha-glucosidase produced by thermophilic fungus Thermoascus aurantiacus CBMAI 756 (2010), J. Microbiol., 48, 452-459.
[Brown 1990] Brown, S.H.; Costantino, H.R.; Kelly, R.M. Characterization of amylolytic enzyme activities associated with the hyperthermophilic archaebacterium Pyrococcus furiosus (1990), Appl. Environ. Microbiol., 56, 1985-1991.
[Park 2013] Park, J.E.; Park, S.H.; Woo, J.Y.; Hwang, H.S.; Cha, J.; Lee, H. Enzymatic properties of a thermostable alpha-glucosidase from acidothermophilic crenarchaeon Sulfolobus tokodaii strain 7 (2013), J. Microbiol. Biotechnol., 23, 56-63.
[Choi 2013] Choi, K.H.; Hwang, S.; Cha, J. Identification and characterization of MalA in the maltose/maltodextrin operon of Sulfolobus acidocaldarius DSM639 (2013), J. Bacteriol., 195, 1789-1799.
[Ferrer 2005] Ferrer, M.; Golyshina, O.V.; Plou, F.J.; Timmis, K.N.; Golyshin, P.N. A novel alpha-glucosidase from the acidophilic archaeon Ferroplasma acidiphilum strain Y with high transglycosylation activity and an unusual catalytic nucleophile (2005), Biochem. J., 391, 269-276.
[Golyshina 2006] Golyshina, O.V.; Golyshin, P.N.; Timmis, K.N.; Ferrer, M. The 'pH optimum anomaly' of intracellular enzymes of Ferroplasma acidiphilum (2006), Environ. Microbiol., 8, 416-425.
[Kaewmuangmoon 2013] Kaewmuangmoon, J.; Kilaso, M.; Leartsakulpanich, U.; Kimura, K.; Kimura, A.; Chanchao, C. Expression of a secretory alpha-glucosidase II from Apis cerana indica in Pichia pastoris and its characterization (2013), BMC Biotechnol., 13, 16.
[Carvalho 2006] Carvalho, A.F.; Goncalves, A.Z.; da Silva, R.; Gomes, E. A specific short dextrin-hydrolyzing extracellular glucosidase from the thermophilic fungus Thermoascus aurantiacus 179-5 (2006), J. Microbiol., 44, 276-283 .
[De Oliveira 2016] De Oliveira, A.; Silvestre, M.; Garcia, N.; Alves-Prado, H.; Rodrigues, A.; Paz, M.; Fonseca, G.; Leite, R. Production and catalytic properties of amylases from Lichtheimia ramosa and Thermoascus aurantiacus by solid-state fermentation (2016), ScientificWorldJournal, 2016, 7323875 .
[Park 2014] Park, I.; Lee, H.; Cha, J. Glycoconjugates synthesized via transglycosylation by a thermostable alpha-glucosidase from Thermoplasma acidophilum and its glycosynthase mutant (2014), Biotechnol. Lett., 36, 789-796 .
[Seo 2011] Seo, S.; Choi, K.; Hwang, S.; Kim, J.; Park, C.; Rho, J.; Cha, J. Characterization of the catalytic and kinetic properties of a thermostable Thermoplasma acidophilum alpha-glucosidase and its transglucosylation reaction with arbutin (2011), J. Mol. Catal. B, 72, 305-312 .
[Ma 2017] Ma, M.; Okuyama, M.; Sato, M.; Tagami, T.; Klahan, P.; Kumagai, Y.; Mori, H.; Kimura, A. Effects of mutation of Asn694 in Aspergillus niger alpha-glucosidase on hydrolysis and transglucosylation (2017), Appl. Microbiol. Biotechnol., 101, 6399-6408 .
[Jung 2016] Jung, J.H.; Seo, D.H.; Holden, J.F.; Kim, H.S.; Baik, M.Y.; Park, C.S. Broad substrate specificity of a hyperthermophilic alpha-glucosidase from Pyrobaculum arsenaticum (2016), Food Sci. Biotechnol., 25, 1665-1669 .
[Wang 2017a] Wang, J.; Li, W.; Niu, D.; Singh, S.; Lu, F.; Liu, X. Improved synthesis of isomaltooligosaccharides using immobilized alpha-glucosidase in organic-aqueous media (2017), Food Sci. Biotechnol., 26, 731-738 .
[Zhao 2017] Zhao, N.; Xu, Y.; Wang, K.; Zheng, S. Synthesis of isomalto-oligosaccharides by Pichia pastoris displaying the Aspergillus niger alpha-glucosidase (2017), J. Agric. Food Chem., 65, 9468-9474 .
[Cuebas-Irizarry 2017] Cuebas-Irizarry, M.F.; Irizarry-Caro, R.A.; Lopez-Morales, C.; Badillo-Rivera, K.M.; Rodriguez-Minguela, C.M.; Montalvo-Rodriguez, R. Cloning and molecular characterization of an alpha-glucosidase (MalH) from the halophilic archaeon Haloquadratum walsbyi (2017), Life, 7, E46 .